# TUBB1 (tubulin beta 1 class VI)

Organism: Homo sapiens
Source: PhosphoSitePlus regulatory sites

Modified sites with a known effect (1):
- K252 acetylation: QLNADLRkLAVNMVP | function: intracellular localization | process: cytoskeletal reorganization | PMID 21177827

Protein type: Cytoskeletal; Motility/polarity/chemotaxis
UniProt: Q9H4B7
